One subsystem of Sco-GEM, a genome-scale metabolic model of Streptomyces coelicolor A3(2): 1 reaction and 3 genes.
The model file names no subsystems; reactions are grouped by the subsystem or pathway that their identifiers have in BiGG, VMH, KEGG or MetaCyc, so a group may be only a fragment of its pathway.

1. 2-ketogluconokinase, EC 2.7.1.13
   2-keto-D-gluconate + ATP → 2-dehydro-6-phospho-D-gluconate + ADP + H+  (cytoplasm)
   Genes: SCE65.10c [SCO3474] or SCE65.30c [SCO3494] or SCM2.04c [SCO0851]
   Rhea 10788; KEGG R02658; MetaNetX MNXR94789

Subsystem: Glycolysis